Ankrah2021 - Genome scale metabolic model of Drosophila gut microbe Lactobacillus brevis (BioModels MODEL2002040005): Arginine metabolism
Organism: Levilactobacillus brevis
1 reaction and 1 gene.

1. Methylthioadenosine nucleosidase, EC 3.2.2.16, 3.2.2.9
   5-Methylthioadenosine + H2O -> 5-Methylthio-D-ribose + Adenine  (cytoplasm)
   Genes: LbDm2_2580